MNXR132988: reaction in the MetaNetX namespace

Reaction: 22-Deoxy-20-hydroxyecdysone + phosphate = 22-Deoxy-20-hydroxyecdysone 3-phosphate + H2O
Not balanced or not checked.
Compounds:
- 22-Deoxy-20-hydroxyecdysone (MNXM166024; sabiorkM:20786), C27H44O6, charge 0, SMILES CC(C)(O)CCCC(C)(O)[C@@H]1CC[C@@]2(O)C3=CC(=O)[C@@H]4C[C@@H](O)[C@@H](O)C[C@]4(C)C3CC[C@]12C
- phosphate (MNXM9; chebi:43474), HO4P, charge -2, SMILES [H]OP(=O)([O-])[O-]
- 22-Deoxy-20-hydroxyecdysone 3-phosphate (MNXM166025; sabiorkM:20787)
- H2O (WATER; mnx:WATER), H2O, charge 0, SMILES [H]O[H]
EC numbers: 3.1.3

The same reaction in each source database:
- SABIO-RK 6843: H2O + 22-Deoxy-20-hydroxyecdysone 3-phosphate = Phosphate + 22-Deoxy-20-hydroxyecdysone
